Pathway figure: Insights into transcription factors controlling strawberry fruit development and ripening
Paper: Insights into transcription factors controlling strawberry fruit development and ripening. Carlos Sánchez-Gómez, et al. Front Plant Sci. 2022;13:1022369. PMC9589285, F1
Automatic matches of the figure's words to Homo sapiens gene names (unchecked): RHOF, RNF34, SEPTIN3, SMS, TBX4, SEPHS1, PDSS1, INVS, LMLN, NR0B2, LMO1, ODR4, MAPK3, SCN1A, NACC1, RNY5, TNFSF14, CCR1

Caption: Schematic representation of TFs with a role in different strawberry ripening-related processes. (A) Hormone biosynthesis and signaling are regulated by complex GNRs that govern the switch from the development stages, in which auxin (AUX) and gibberellic acid (GA) promote cell fruit division and expansion, to the ripening stages, which are mainly regulated by abscisic acid (ABA). (B) Regulation of the phenylpropanoid pathway by TFs that control metabolic fluxes and modulate different branches of the pathway, such as the lignin, proanthocyanidin or anthocyanin pathways. (C) TFs involved in the regulation of sugar metabolism (SPS, SUS and INV) and transport (SUT). (D) TFs controlling the biosynthesis of volatile compounds, mainly esters, as well as furaneol and eugenol. (E) TFs regulating cell wall modification, and therefore fruit softening during ripening. Blue rounded rectangles indicate TFs. Green arrows and red block symbols denote positive and negative regulation respectively.
